Organism: Homo sapiens
Source: PhosphoSitePlus regulatory sites

Modified sites with a known effect (8):
- K74 sumoylation: QQENKVLkIELETYK | domain DUF2046 | function: intracellular localization | process: transcription, induced; signaling pathway regulation | note: cyclic AMP activity | PMID 23145146
- S244 phosphorylation: QPVSAPPsPRDISME | domain DUF2046 | function: activity, induced | process: apoptosis, induced | PMID 14712216
- K266 sumoylation: MRHIRFLkNEVERLK | domain DUF2046 | function: intracellular localization | process: transcription, induced; signaling pathway regulation | note: cyclic AMP activity | PMID 23145146
- S359 phosphorylation: SPIPYTPsPSSSRPI | function: protein degradation; molecular association, regulation | process: cell cycle regulation | protein binding: FBXW7 (induced) | PMID 23108047; 25885523
- S413 phosphorylation: SHGITRPsPRRSNSP | function: protein degradation; molecular association, regulation | process: cell cycle regulation | protein binding: FBXW7 (induced) | PMID 23108047; 25885523
- K424 sumoylation: SNSPDKFkRPTPPPS | function: intracellular localization | process: transcription, induced; signaling pathway regulation | note: cyclic AMP activity | PMID 23145146
- T427 phosphorylation: PDKFKRPtPPPSPNT | function: protein degradation; molecular association, regulation; phosphorylation | process: cell cycle regulation; DNA repair, inhibited | protein binding: FBXW7 (induced) | note: inhibits H2AX phosphorylation | PMID 23108047; 25885523; 35964058
- T434 phosphorylation: TPPPSPNtQTPVQPP | function: protein stabilization; molecular association, regulation; intracellular localization | process: apoptosis, altered | protein binding: FBXW7 (disrupted) | note: nuclear localization | PMID 17420723; 23108047; 24059746

Protein: CCDC6 (coiled-coil domain containing 6)
Protein type: Apoptosis; Cytoskeletal; Oncoprotein
UniProt: Q16204
